MNXR132968: long-chain-acyl-CoA dehydrogenase

Reaction: Reduced acceptor (MNXM1102420) + (2E)-octadecenoyl-CoA (MNXM1104783) = octadecanoyl-CoA (MNXM1104352) + Acceptor (MNXM8975)
Not balanced or not checked.
Compounds:
- Reduced acceptor (MNXM1102420; sabiorkM:3063)
- (2E)-octadecenoyl-CoA (MNXM1104783; chebi:71412), C39H64N7O17P3S, charge -4, SMILES CCCCCCCCCCCCCCC/C=C/C(=O)SCCNC(=O)CCNC(=O)[C@H](O)C(C)(C)COP(=O)([O-])OP(=O)([O-])OC[C@H]1O[C@@H](N2C=NC3=C2N=CN=C3N)[C@H](O)[C@@H]1OP(=O)([O-])[O-]
- octadecanoyl-CoA (MNXM1104352; chebi:57394), C39H66N7O17P3S, charge -4, SMILES CCCCCCCCCCCCCCCCCC(=O)SCCNC(=O)CCNC(=O)[C@H](O)C(C)(C)COP(=O)([O-])OP(=O)([O-])OC[C@H]1O[C@@H](N2C=NC3=C2N=CN=C3N)[C@H](O)[C@@H]1OP(=O)([O-])[O-]
- Acceptor (MNXM8975; keggC:C00028)
EC numbers: 1.3.8.8 (long-chain-acyl-CoA dehydrogenase)

The same reaction in each source database:
- SABIO-RK 6815: Acceptor + Stearoyl-CoA = Reduced acceptor + trans-2-Octadecenoyl-CoA
